Compound: Iridotrial
KEGG compound C06070
Also called: (1S,2R,3S)-2-Formyl-alpha-(hydroxymethylene)-3-methylcyclopentaneacetaldehyde

Properties
Formula: C10H14O3
Exact mass: 182.0943
Mol weight: 182.22

Reactions
Iridodial <=> Iridotrial (R05089)
Iridotrial <=> 7-Deoxyloganetin (R05090)
Iridotrial + [Reduced NADPH---hemoprotein reductase] + Oxygen <=> 7-Deoxyloganetate + [Oxidized NADPH---hemoprotein reductase] + H2O (R12182, EC 1.14.14.161)
7-Deoxyloganetic alcohol + [Reduced NADPH---hemoprotein reductase] + Oxygen <=> Iridotrial + [Oxidized NADPH---hemoprotein reductase] + 2 H2O (R12253, EC 1.14.14.161)

Pathways
Monoterpenoid biosynthesis (map00902)
Metabolic pathways (map01100)
Biosynthesis of secondary metabolites (map01110)

Classification
Lipids > PR  Prenol lipids > PR01 Isoprenoids > PR0102 C10 isoprenoids (monoterpenes) > PR010207 Iridoid, 10-alkyliridoid and secoiridoid monoterpenoids
Phytochemical compounds > Terpenoids > Monoterpenoids (C10) > Iridoids

Cross-references
CAS: 69098-42-6
PubChem: 8337
ChEBI: 5968
LIPIDMAPS: LMPR0102070004
NIKKAJI: J2.370.749G
